Reaction: H2O + Crotonobetainyl-CoA <-> L-Carnitinyl-CoA (SABIO-RK)

Escherichia coli: crotonobetainyl-CoA hydratase (EC 4.2.1.149), caiD (P31551). Source: Involvement of coenzyme A esters and two new enzymes, an enoyl-CoA hydratase and a CoA-transferase, in the hydration of crotonobetaine to L-carnitine by Escherichia coli (PMID 11551212).
  - H2O + Crotonobetainyl-CoA => L-Carnitinyl-CoA; rate law Michaelis-Menten; recombinant; pH 7.5, 37 °C; Vmax 0.0031 mol s^-1 g^-1, concentration(Crotonobetainyl-CoA) 0.0002905 M, Km(Crotonobetainyl-CoA) 1.2e-05 M, concentration(unknown compound) 5e-05 mg/ml, Keq 1.8